bisphenol A
Sinanodonta woodiana, Comparative Toxicogenomics Database, MeSH C006780

Bisphenol A results in increased expression of mRNA:
- SOX2 (PMID 31889462)

Effects on cell and tissue processes:
- bisphenol A results in increased necrotic cell death, in Seminiferous Tubules (PMID 31889462)
- bisphenol A affects spermatid development, in Spermatids (PMID 31889462)
